Curated chemical-gene interactions, Comparative Toxicogenomics Database
Organism: Rattus norvegicus

Effects on cell and tissue processes:
- [Cisplatin affects amino acid metabolic process] which results in increased abundance of the compound, in Serum (PMID 39182635)
- [paclobutrazol affects amino acid metabolic process] which results in increased abundance of the compound, in Urine (PMID 35298131)

Compound: 1-methylhistidine (MeSH C028120)
